Pathway figure: PoCos: Population Covering Locus Sets for Risk Assessment in Complex Diseases
Paper: PoCos: Population Covering Locus Sets for Risk Assessment in Complex Diseases. Marzieh Ayati, et al. PLoS Comput Biol. 2016 Nov;12(11):e1005195. PMC5105987, F11
Text mining of the figure suggests these Homo sapiens genes: ERBB4, WWOX, NRG2, GTF3C5, RXRA, IGFBP3, GNPTAB, CHPT1, IGF1, SYCP3

Caption: Two NetPocos associated with Coronary Artery Disease (CAD). These NetPocos are consistently selected by L1 regularized logistic regression in the final model for risk prediction. The circle nodes represent proteins and rectangular nodes represent SNPs. Red dashed lines represent the eQTL association between a SNP and a gene, purple lines indicate that a SNP is in the ROI of the respective gene, and the blue edges represent a protein-protein interaction (PPI) between the products of respective genes. The genes that are previously reported to be associated with CAD are highlighted in gold. (a) A NetPoco enriched in cardia muscle tissue regeneration (p-value = 0.0003) and activation of MAPKK activity (p-value = 0.02), (b) a NetPoco enriched in positive regulation of insulin-like growth factor receptor signaling pathway (p-value = 0.0006).
